sec24d (ZFIN:ZDB-GENE-070117-2501)
GO-CAM causal activity model. Organism: Danio rerio.

Annotated activities:
- sec24d acts causally upstream of or within extracellular matrix constituent secretion [PMID 20442775]
- sec24d acts causally upstream of or within cartilage morphogenesis [PMID 20442775]
- sec24d acts causally upstream of or within embryonic viscerocranium morphogenesis [PMID 20442775]